Organism: Homo sapiens
EC: 2.7.11.30
Location: Membrane; Single-pass type I membrane protein
General function: Involved in receptor signaling protein serine/threonine kinase activity
Specific function: On ligand binding, forms a receptor complex consisting of two type II and two type I transmembrane serine/threonine kinases. Type II receptors phosphorylate and activate type I receptors which autophosphorylate, then bind and activate SMAD transcriptional regulators. Receptor for activin A, activin B and inhibin A
Domains: Pkinase (PF00069), Activin_recp (PF01064)

Associated metabolites:
Magnesium; Manganese; Adenosine triphosphate; ADP

Gene Ontology:
Component: membrane; cell part
Function: activin receptor activity; transforming growth factor beta receptor activity; transmembrane receptor protein serine/threonine kinase activity; protein serine/threonine kinase activity; protein kinase activity; receptor signaling protein serine/threonine kinase activity; catalytic activity; binding; transferase activity; transferase activity, transferring phosphorus-containing groups; kinase activity; atp binding; adenyl ribonucleotide binding; nucleoside binding; purine nucleoside binding; adenyl nucleotide binding
Process: enzyme linked receptor protein signaling pathway; activin receptor signaling pathway; transmembrane receptor protein serine/threonine kinase signaling pathway; protein amino acid phosphorylation; phosphorylation; cell surface receptor linked signaling pathway; signaling pathway; signaling; phosphate metabolic process; phosphorus metabolic process; cellular metabolic process; metabolic process

References:
PMID 14702039, PMID 15815621, PMID 15489334, PMID 17344846, PMID 1311955, PMID 1314589

Protein: Activin receptor type-2A (gene ACVR2A, UniProt P27037, HMDBP01519, locus 2q22.3); also called ACTR-IIA, ACTRIIA, Activin receptor type IIA